# mmu-miR-3087-3p

Organism: Mus musculus
Source: miRTarBase
Content: experimentally tested microRNA to target interactions; genes are those of the organism named

Weak evidence from HITS-CLIP, PMID 21258322 (90):
- A130010J15Rik (RIKEN cDNA A130010J15 gene)
- Aak1 (AP2 associated kinase 1)
- Abcd4 (ATP-binding cassette, sub-family D member 4)
- Abhd15 (abhydrolase domain containing 15)
- Adam28 (a disintegrin and metallopeptidase domain 28)
- Anapc16 (anaphase promoting complex subunit 16)
- Ap5z1 (adaptor-related protein complex 5, zeta 1 subunit)
- Asxl2 (ASXL transcriptional regulator 2)
- AY074887 (cDNA sequence AY074887)
- Bckdk (branched chain ketoacid dehydrogenase kinase)
- Borcs7 (BLOC-1 related complex subunit 7)
- Btaf1 (B-TFIID TATA-box binding protein associated factor 1)
- Btc (betacellulin, epidermal growth factor family member)
- Camk4 (calcium/calmodulin-dependent protein kinase IV)
- Camsap1 (calmodulin regulated spectrin-associated protein 1)
- Cd300a (CD300A molecule)
- Cd8b1 (CD8 subunit beta 1)
- Chek2 (checkpoint kinase 2)
- Ciapin1 (cytokine induced apoptosis inhibitor 1)
- Comt (catechol-O-methyltransferase)
- Cpm (carboxypeptidase M)
- Crtc3 (CREB regulated transcription coactivator 3)
- Dbt (dihydrolipoamide branched chain transacylase E2)
- Dkc1 (dyskeratosis congenita 1, dyskerin)
- Dlgap5 (DLG associated protein 5)
- Dnal1 (dynein, axonemal, light chain 1)
- Eef2kmt (eukaryotic elongation factor 2 lysine methyltransferase)
- Fbxl3 (F-box and leucine-rich repeat protein 3)
- Fktn (fukutin)
- Ftsj1 (FtsJ RNA 2'-O-methyltransferase 1)
- Gga2 (golgi associated, gamma adaptin ear containing, ARF binding protein 2)
- Glt8d2 (glycosyltransferase 8 domain containing 2)
- Gna15 (guanine nucleotide binding protein, alpha 15)
- Gnal (guanine nucleotide binding protein, alpha stimulating, olfactory type)
- Heatr5a (HEAT repeat containing 5A)
- Hemk2 (HemK methyltransferase 2, ETF1 glutamine and histone H4 lysine)
- Homer2 (homer scaffolding protein 2)
- Ifngr2 (interferon gamma receptor 2)
- Il1rl1 (interleukin 1 receptor-like 1)
- Ints6 (integrator complex subunit 6)
- Irak4 (interleukin-1 receptor-associated kinase 4)
- Krr1 (KRR1 small subunit processome component)
- Lgr5 (leucine rich repeat containing G protein coupled receptor 5)
- Llph (LLP homolog, long-term synaptic facilitation (Aplysia))
- Lrrc14b (leucine rich repeat containing 14B)
- Lrrc3 (leucine rich repeat containing 3)
- Lsm11 (U7 snRNP-specific Sm-like protein LSM11)
- Lypla1 (lysophospholipase 1)
- Mettl2 (methyltransferase 2, methylcytidine)
- Miso1 (mitochondrial inner membrane subdomain organizer 1)
- Mob3c (MOB kinase activator 3C)
- Mpv17 (MpV17 mitochondrial inner membrane protein)
- Mrpl45 (mitochondrial ribosomal protein L45)
- Nav1 (neuron navigator 1)
- Nol10 (nucleolar protein 10)
- Npy1r (neuropeptide Y receptor Y1)
- Opa3 (optic atrophy 3)
- Polr3f (polymerase (RNA) III (DNA directed) polypeptide F)
- Ppp1r7 (protein phosphatase 1, regulatory subunit 7)
- Pus7 (pseudouridylate synthase 7)
- Rab27a (RAB27A, member RAS oncogene family)
- Rangap1 (RAN GTPase activating protein 1)
- Rapgef4 (Rap guanine nucleotide exchange factor (GEF) 4)
- Rasgrp1 (RAS guanyl releasing protein 1)
- Rhag (Rh associated glycoprotein)
- Rhpn2 (rhophilin, Rho GTPase binding protein 2)
- Rint1 (RAD50 interactor 1)
- Rpl23 (ribosomal protein L23)
- Rpl7l1 (ribosomal protein L7-like 1)
- Rragd (Ras-related GTP binding D)
- Samd8 (sterile alpha motif domain containing 8)
- Sgpp2 (sphingosine-1-phosphate phosphatase 2)
- Slc35g1 (solute carrier family 35, member G1)
- Smyd4 (SET and MYND domain containing 4)
- Snx30 (sorting nexin family member 30)
- Tcaim (T cell activation inhibitor, mitochondrial)
- Tecpr2 (tectonin beta-propeller repeat containing 2)
- Tmem245 (transmembrane protein 245)
- Tmem50a (transmembrane protein 50A)
- Trp53rkb (transformation related protein 53 regulating kinase B)
- Ttbk2 (tau tubulin kinase 2)
- Urb2 (URB2 ribosome biogenesis 2 homolog (S. cerevisiae))
- Veph1 (ventricular zone expressed PH domain-containing 1)
- Vps72 (vacuolar protein sorting 72)
- Ybx1 (Y box protein 1)
- Zfp553 (zinc finger protein 553)
- Zfp617 (zinc finger protein 617)
- Zfp882 (zinc finger protein 882)
- Zfp959 (zinc finger protein 959)
- Zyg11b (zyg-ll family member B, cell cycle regulator)

Weak evidence from HITS-CLIP, PMID 25083871 (75):
- Mau2 (MAU2 sister chromatid cohesion factor)
- Erich5 (glutamate rich 5)
- Sppl2a (signal peptide peptidase like 2A)
- Srrm4 (serine/arginine repetitive matrix 4)
- Trim39 (tripartite motif-containing 39)
- Mtrr (5-methyltetrahydrofolate-homocysteine methyltransferase reductase)
- Dcp2 (decapping mRNA 2)
- Iws1 (IWS1, SUPT6 interacting protein)
- Elf1 (E74 like ETS transcription factor 1)
- Dtx3l (deltex 3-like, E3 ubiquitin ligase)
- 5730455P16Rik (RIKEN cDNA 5730455P16 gene)
- Zfyve27 (zinc finger, FYVE domain containing 27)
- Ccdc85a (coiled-coil domain containing 85A)
- Mob4 (MOB family member 4, phocein)
- Fam20b (FAM20B, glycosaminoglycan xylosylkinase)
- Tns4 (tensin 4)
- Taf1 (TATA-box binding protein associated factor 1)
- 4930579G24Rik (RIKEN cDNA 4930579G24 gene)
- Lmbrd1 (LMBR1 domain containing 1)
- Taf1a (TATA-box binding protein associated factor, RNA polymerase I, A)
- Csf3r (colony stimulating factor 3 receptor)
- Tcea1 (transcription elongation factor A (SII) 1)
- Tm9sf3 (transmembrane 9 superfamily member 3)
- Was (Wiskott-Aldrich syndrome)
- Eci1 (enoyl-Coenzyme A delta isomerase 1)
- Rp2 (retinitis pigmentosa 2 homolog)
- Clmn (calmin)
- Gad2 (glutamic acid decarboxylase 2)
- Fxn (frataxin)
- Creb1 (cAMP responsive element binding protein 1)
- Il5ra (interleukin 5 receptor, alpha)
- Chchd2 (coiled-coil-helix-coiled-coil-helix domain containing 2)
- Slc6a2 (solute carrier family 6 (neurotransmitter transporter, noradrenalin), member 2)
- Cand2 (cullin associated and neddylation dissociated 2 (putative))
- Pik3c2a (phosphatidylinositol-4-phosphate 3-kinase catalytic subunit type 2 alpha)
- Iigp1c (interferon inducible GTPase 1C)
- Glrx2 (glutaredoxin 2)
- Fsd1l (fibronectin type III and SPRY domain containing 1-like)
- Nucleolin (nucleolin multifunctional protein)
- Trps1 (transcriptional repressor GATA binding 1)
- Psmd9 (proteasome (prosome, macropain) 26S subunit, non-ATPase, 9)
- Afg3l1 (AFG3-like AAA ATPase 1)
- Hccs (holocytochrome c synthetase)
- Xcr1 (chemokine (C motif) receptor 1)
- Ca5a (carbonic anhydrase 5A)
- Ddx55 (DEAD box helicase 55)
- Psmb11 (proteasome (prosome, macropain) subunit, beta type, 11)
- Nsd3 (nuclear receptor binding SET domain protein 3)
- Slc23a1 (solute carrier family 23 (nucleobase transporters), member 1)
- Fbxo22 (F-box protein 22)
- Tprkb (Tp53rk binding protein)
- 2510002D24Rik (RIKEN cDNA 2510002D24 gene)
- Rnf168 (ring finger protein 168)
- Zfp78 (zinc finger protein 78)
- Sass6 (SAS-6 centriolar assembly protein)
- Chrnb4 (cholinergic receptor, nicotinic, beta polypeptide 4)
- Gng2 (guanine nucleotide binding protein (G protein), gamma 2)
- Uvssa (UV stimulated scaffold protein A)
- Zfp111 (zinc finger protein 111)
- Ptpn7 (protein tyrosine phosphatase, non-receptor type 7)
- Kctd14 (potassium channel tetramerisation domain containing 14)
- Acp2 (acid phosphatase 2, lysosomal)
- Epg5 (ectopic P-granules 5 autophagy tethering factor)
- Zfp941 (zinc finger protein 941)
- Pla2g2d (phospholipase A2, group IID)
- Fcer2a (Fc receptor, IgE, low affinity II, alpha polypeptide)
- Slc10a1 (solute carrier family 10 (sodium/bile acid cotransporter family), member 1)
- Aoc3 (amine oxidase, copper containing 3)
- Il11 (interleukin 11)
- F10 (coagulation factor X)
- G3bp2 (G3BP stress granule assembly factor 2)
- Nwd1 (NACHT and WD repeat domain containing 1)
- Zfp397 (zinc finger protein 397)
- Erich1 (glutamate rich 1)
- Gabpb2 (GA repeat binding protein, beta 2)
